CPX-3158 (SGD:S000217819)
GO-CAM causal activity model. Organism: Saccharomyces cerevisiae S288C.

Annotated activities:
- CPX-3158 acts in intracellular sphingolipid homeostasis [PMID 20182505]